Arsenic Trioxide (part 9 of 26)
Homo sapiens, Comparative Toxicogenomics Database, MeSH D000077237

- 6-Aminonicotinamide inhibits the reaction [Arsenic Trioxide results in increased expression of HMOX1 protein] (PMID 25246272)
- Acetylcysteine inhibits the reaction [Arsenic Trioxide results in increased expression of HMOX1 mRNA] (PMID 19350554)
- Acetylcysteine inhibits the reaction [Arsenic Trioxide results in increased expression of HMOX1 protein] (PMID 25003661)
- Acetylcysteine promotes the reaction [Arsenic Trioxide results in increased expression of HMOX1 protein] (PMID 25246272)
- allicin inhibits the reaction [Arsenic Trioxide results in decreased expression of HMOX1 protein] (PMID 27561292)
- [Arsenic Trioxide co-treated with Bortezomib] results in decreased expression of HMOX1 mRNA (PMID 25913414)
- [Arsenic Trioxide results in increased abundance of Arsenic] which results in increased expression of HMOX1 mRNA (PMID 33434570)
- [Arsenic Trioxide results in increased abundance of Arsenic] which results in increased expression of HMOX1 protein (PMID 33434570)
- cobaltiprotoporphyrin promotes the reaction [Arsenic Trioxide results in increased expression of HMOX1 protein] (PMID 21327864)
- Dactinomycin inhibits the reaction [Arsenic Trioxide results in increased expression of HMOX1 mRNA] (PMID 26283888)
- Deoxyglucose inhibits the reaction [Arsenic Trioxide results in increased expression of HMOX1 protein] (PMID 25246272)
- Ethionamide inhibits the reaction [Arsenic Trioxide results in increased expression of HMOX1 mRNA] (PMID 26708503)
- HMOX1 protein inhibits the reaction [Arsenic Trioxide results in increased expression of JUN protein] (PMID 27829220)
- HMOX1 protein inhibits the reaction [Arsenic Trioxide results in increased expression of JUN protein modified form] (PMID 27829220)
- HMOX1 protein inhibits the reaction [Arsenic Trioxide results in increased expression of MMP9 mRNA] (PMID 27829220)
- HMOX1 protein inhibits the reaction [Arsenic Trioxide results in increased expression of MMP9 protein] (PMID 27829220)
- HMOX1 protein results in decreased susceptibility to Arsenic Trioxide (PMID 21327864, 23426167, 24934751)
- JUN protein promotes the reaction [Arsenic Trioxide results in increased expression of HMOX1 protein] (PMID 24934751)
- MIR155 mRNA inhibits the reaction [Arsenic Trioxide results in decreased expression of HMOX1 protein] (PMID 29260515)
- N-(2-cyclohexyloxy-4-nitrophenyl)methanesulfonamide inhibits the reaction [Arsenic Trioxide results in increased expression of HMOX1] (PMID 23649692)
- NFE2L2 protein affects the reaction [Arsenic Trioxide results in increased expression of HMOX1 mRNA] (PMID 30317545)
- NFE2L2 protein promotes the reaction [Arsenic Trioxide results in increased expression of HMOX1 protein] (PMID 21327864, 25003661)
- PRKACA protein affects the reaction [Arsenic Trioxide results in increased expression of HMOX1 mRNA] (PMID 39152142)
- PRKACA protein affects the reaction [TRIM44 protein promotes the reaction [Arsenic Trioxide results in increased expression of HMOX1 mRNA]] (PMID 39152142)
- pyrazolanthrone inhibits the reaction [Sulindac promotes the reaction [Arsenic Trioxide results in increased expression of HMOX1 protein]] (PMID 18636201)
- RARA gene mutant form inhibits the reaction [Tretinoin inhibits the reaction [Arsenic Trioxide results in increased expression of HMOX1 protein]] (PMID 25003661)
- SB 203580 inhibits the reaction [Sulindac promotes the reaction [Arsenic Trioxide results in increased expression of HMOX1 protein]] (PMID 18636201)
- Sulindac promotes the reaction [Arsenic Trioxide results in increased expression of HMOX1 protein] (PMID 18636201)
- Tetrachlorodibenzodioxin promotes the reaction [Arsenic Trioxide results in increased expression of HMOX1 mRNA] (PMID 35872050)
- Tetrachlorodibenzodioxin promotes the reaction [Arsenic Trioxide results in increased expression of HMOX1 protein] (PMID 35872050)
- Thioctic Acid inhibits the reaction [Arsenic Trioxide results in increased expression of HMOX1 mRNA] (PMID 21315065)
- Thioctic Acid inhibits the reaction [Arsenic Trioxide results in increased expression of HMOX1 protein] (PMID 21315065)
- Tretinoin inhibits the reaction [Arsenic Trioxide results in increased expression of HMOX1 protein] (PMID 25003661)
- TRIM44 protein promotes the reaction [Arsenic Trioxide results in increased expression of HMOX1 mRNA] (PMID 39152142)
- zinc protoporphyrin promotes the reaction [Arsenic Trioxide results in increased expression of HMOX1 protein] (PMID 27829220)
- [zinc protoporphyrin results in decreased activity of HMOX1 protein] which results in increased susceptibility to Arsenic Trioxide (PMID 21315065)
- Arsenic Trioxide inhibits the reaction [4-aminophenylarsenoxide binds to HNMT protein] (PMID 26598702)
- [Arsenic Trioxide co-treated with Ascorbic Acid] results in decreased expression of HNRNPA1P7 mRNA (PMID 25555879)
- [Tretinoin co-treated with Arsenic Trioxide] results in increased expression of HPCAL1 mRNA (PMID 15894607)
- [Tetradecanoylphorbol Acetate co-treated with Arsenic Trioxide] results in increased expression of HRAS mRNA (PMID 18922899)
- Arsenic Trioxide inhibits the reaction [4-aminophenylarsenoxide binds to HSD3B2 protein] (PMID 26598702)
- [Tretinoin co-treated with Arsenic Trioxide] results in decreased expression of HSDL1 mRNA (PMID 15894607)
- 2-(morpholin-4-yl)benzo(h)chromen-4-one inhibits the reaction [Arsenic Trioxide results in increased phosphorylation of HSF1 protein] (PMID 22496356)
- Arsenic Trioxide results in increased phosphorylation of and affects the localization of HSF1 protein (PMID 22496356)
- HSF1 protein affects the reaction [Arsenic Trioxide results in increased cleavage of PARP1 protein] (PMID 22496356)
- HSF1 protein affects the reaction [Arsenic Trioxide results in increased expression of HSPA1A protein] (PMID 22496356)
- HSF1 protein affects the susceptibility to Arsenic Trioxide (PMID 20724260)
- HSPA1A protein promotes the reaction [Arsenic Trioxide results in increased phosphorylation of HSF1 protein] (PMID 22496356)
- MAP2K4 protein promotes the reaction [Arsenic Trioxide results in increased phosphorylation of HSF1 protein] (PMID 15978632)
- PI103 inhibits the reaction [Arsenic Trioxide results in increased phosphorylation of HSF1 protein] (PMID 22496356)
- pyrazolanthrone inhibits the reaction [Arsenic Trioxide results in increased phosphorylation of HSF1 protein] (PMID 15978632)
- 2-(4-morpholinyl)-8-phenyl-4H-1-benzopyran-4-one inhibits the reaction [Arsenic Trioxide results in increased expression of HSP27 protein] (PMID 15665116)
- HSP90AA1 protein affects the susceptibility to Arsenic Trioxide (PMID 19371599)
- sulforaphane promotes the reaction [Arsenic Trioxide results in increased expression of HSP90AA1 protein] (PMID 22922937)
- HSP90AB1 protein affects the susceptibility to Arsenic Trioxide (PMID 19371599)
- 2-(morpholin-4-yl)benzo(h)chromen-4-one inhibits the reaction [Arsenic Trioxide results in increased expression of HSPA1A protein] (PMID 22496356)
- HSPA1A protein affects the susceptibility to Arsenic Trioxide (PMID 19371599)
- KNK 437 inhibits the reaction [Arsenic Trioxide results in increased expression of HSPA1A protein] (PMID 20724260)
- PI103 inhibits the reaction [Arsenic Trioxide results in increased expression of HSPA1A mRNA] (PMID 22496356)
- HSPA1B protein affects the susceptibility to Arsenic Trioxide (PMID 19371599)
- Atrazine inhibits the reaction [Arsenic Trioxide results in increased expression of HSPA4 mRNA] (PMID 11678611)
- Acetylcysteine inhibits the reaction [Arsenic Trioxide promotes the reaction [Resveratrol results in increased expression of HSPA5 protein]] (PMID 26772155)
- Acetylcysteine inhibits the reaction [Arsenic Trioxide results in increased expression of HSPA5 protein] (PMID 26772155)
- Acetylcysteine inhibits the reaction [Resveratrol promotes the reaction [Arsenic Trioxide results in increased expression of HSPA5 protein]] (PMID 26772155)
- [Arsenic Trioxide co-treated with Dactinomycin] results in decreased expression of HSPA5 mRNA (PMID 34560123)
- [Arsenic Trioxide co-treated with Dactinomycin] results in increased expression of HSPA5 protein (PMID 34560123)
- Arsenic Trioxide promotes the reaction [nilotinib results in increased expression of HSPA5 mRNA] (PMID 23883479)
- Arsenic Trioxide promotes the reaction [Resveratrol results in increased expression of HSPA5 protein] (PMID 26772155)
- Atrazine promotes the reaction [Arsenic Trioxide results in increased expression of HSPA5 mRNA] (PMID 11678611)
- Cycloheximide inhibits the reaction [Arsenic Trioxide results in increased expression of HSPA5 protein] (PMID 34560123)
- HSPA5 protein affects the susceptibility to Arsenic Trioxide (PMID 19695276)
- KIRA6 inhibits the reaction [Arsenic Trioxide results in increased expression of HSPA5 protein] (PMID 34560123)
- Resveratrol promotes the reaction [Arsenic Trioxide results in increased expression of HSPA5 protein] (PMID 26772155)
- SB 203580 inhibits the reaction [Arsenic Trioxide results in increased expression of HSPA5 protein] (PMID 34560123)
- selonsertib inhibits the reaction [Arsenic Trioxide results in increased expression of HSPA5 protein] (PMID 34560123)
- MAP2K4 protein promotes the reaction [Arsenic Trioxide results in increased expression of HSPA6 mRNA] (PMID 15978632)
- MAP2K4 protein promotes the reaction [Arsenic Trioxide results in increased expression of HSPA6 protein] (PMID 15978632)
- pyrazolanthrone inhibits the reaction [Arsenic Trioxide results in increased expression of HSPA6 mRNA] (PMID 15978632)
- pyrazolanthrone inhibits the reaction [Arsenic Trioxide results in increased expression of HSPA6 protein] (PMID 15978632)
- [Arsenic Trioxide co-treated with Curcumin] results in increased expression of HSPD1 protein (PMID 27430728)
- HTATIP2 protein results in decreased susceptibility to Arsenic Trioxide (PMID 20707922)
- HTATSF1 protein results in increased susceptibility to Arsenic Trioxide (PMID 20707922)
- HTR1D protein results in decreased susceptibility to Arsenic Trioxide (PMID 20707922)
- [Arsenic Trioxide co-treated with Quercetin] affects the localization of HTRA2 protein (PMID 18359480)
- [Arsenic Trioxide co-treated with TNF protein] affects the localization of HTRA2 protein (PMID 17673311)
- Deoxyglucose promotes the reaction [Arsenic Trioxide results in decreased localization of HTRA2 protein] (PMID 23041229)
- [lonidamine co-treated with Arsenic Trioxide] affects the localization of HTRA2 protein (PMID 21889928)
- Arsenic Trioxide inhibits the reaction [4-aminophenylarsenoxide binds to HYKK protein] (PMID 26598702)
- AG 1879 promotes the reaction [Arsenic Trioxide promotes the reaction [Tretinoin results in increased expression of ICAM1 protein]] (PMID 24953245)
- [Arsenic Trioxide co-treated with Bortezomib] results in decreased expression of ICAM1 mRNA (PMID 25913414)
- Arsenic Trioxide promotes the reaction [AG 1879 results in increased expression of ICAM1 protein] (PMID 23864846)
- Arsenic Trioxide promotes the reaction [Tretinoin results in increased expression of ICAM1 protein] (PMID 24953245)
- [Tretinoin co-treated with Arsenic Trioxide] results in increased expression of ICAM1 mRNA (PMID 15894607)
- ID1 protein results in decreased susceptibility to Arsenic Trioxide (PMID 20707922)
- [Tretinoin co-treated with Arsenic Trioxide] results in increased expression of ID2 mRNA (PMID 15894607)
- [Arsenic Trioxide co-treated with apatinib] results in decreased expression of ID3 mRNA (PMID 39223679)
- [Arsenic Trioxide results in decreased methylation of ID4 promoter] which results in increased expression of ID4 mRNA (PMID 21223739, 21223739)
- Arsenic Trioxide inhibits the reaction [4-aminophenylarsenoxide binds to IDNK protein] (PMID 26598702)
- IFI16 protein results in increased susceptibility to Arsenic Trioxide (PMID 20707922)
- [Tretinoin co-treated with Arsenic Trioxide] results in increased expression of IFI16 mRNA (PMID 15894607)
- [Tretinoin co-treated with Arsenic Trioxide] results in increased expression of IFI6 mRNA (PMID 15894607)
- [Tretinoin co-treated with Arsenic Trioxide] results in increased expression of IFIT3 mRNA (PMID 15894607)
- [Arsenic Trioxide co-treated with IFNA2 protein co-treated with Docosahexaenoic Acids co-treated with Emodin] results in decreased expression of JUND protein (PMID 17077332)
- [Arsenic Trioxide co-treated with IFNA2 protein] results in decreased expression of IL6 mRNA (PMID 12560223)
- [Arsenic Trioxide co-treated with IFNA2 protein] results in decreased expression of TNF mRNA (PMID 12560223)
- Arsenic Trioxide promotes the reaction [IFNG protein results in increased activity of STAT1 protein] (PMID 14668793)
- Arsenic Trioxide promotes the reaction [[IFNG protein results in increased activity of STAT1 protein] which results in increased expression of IRF1 mRNA] (PMID 14668793)
- Arsenic Trioxide promotes the reaction [IFNG protein results in increased expression of IRF1 mRNA] (PMID 14668793)
- Arsenic Trioxide promotes the reaction [IFNG protein results in increased expression of IRF1 protein] (PMID 14668793)
- Arsenic Trioxide promotes the reaction [IFNG protein results in increased phosphorylation of STAT1 protein] (PMID 16914093)
- [Tretinoin co-treated with Arsenic Trioxide] results in decreased expression of IFT172 mRNA (PMID 15894607)
- Arsenic Trioxide inhibits the reaction [IGF1 protein results in increased phosphorylation of and results in increased activity of MAPK1 protein] (PMID 23041229)
- Arsenic Trioxide inhibits the reaction [IGF1 protein results in increased phosphorylation of and results in increased activity of MAPK3 protein] (PMID 23041229)
- IGF1 mRNA affects the susceptibility to Arsenic Trioxide (PMID 23911876)
- IGF1R mRNA affects the susceptibility to Arsenic Trioxide (PMID 23911876)
- [Arsenic Trioxide co-treated with Curcumin] results in increased expression of IGF2 protein (PMID 27430728)
- IGF2BP2 protein promotes the reaction [Arsenic Trioxide results in increased expression of NLRP3 protein] (PMID 35226250)
- IGF2BP2 protein promotes the reaction [Arsenic Trioxide results in increased secretion of IL18 protein] (PMID 35226250)
- IGF2BP2 protein promotes the reaction [Arsenic Trioxide results in increased secretion of IL1B protein] (PMID 35226250)
- IGF2BP2 protein promotes the reaction [Arsenic Trioxide results in increased stability of NLRP3 mRNA] (PMID 35226250)
- [Arsenic Trioxide co-treated with Curcumin] results in decreased expression of IGFBP1 protein (PMID 27430728)
- [Arsenic Trioxide co-treated with Curcumin] results in decreased expression of IGFBP2 protein (PMID 27430728)
- Arsenic Trioxide inhibits the reaction [4-aminophenylarsenoxide binds to IGFBP2 protein] (PMID 26598702)
- [Arsenic Trioxide co-treated with Curcumin] results in increased expression of IGFBP3 protein (PMID 27430728)
- [Arsenic Trioxide co-treated with Curcumin] results in increased expression of IGFBP4 protein (PMID 27430728)
- [Tretinoin co-treated with Arsenic Trioxide] results in decreased expression of IGFBP4 mRNA (PMID 15894607)
- [Arsenic Trioxide co-treated with Curcumin] results in increased expression of IGFBP5 protein (PMID 27430728)
- Arsenic Trioxide inhibits the reaction [Dasatinib results in increased expression of IGFBP7 mRNA] (PMID 29266867)
- Arsenic Trioxide inhibits the reaction [4-aminophenylarsenoxide binds to IGHA1 protein] (PMID 26598702)
- Arsenic Trioxide inhibits the reaction [4-aminophenylarsenoxide binds to IGHV1-69 protein] (PMID 26598702)
- Arsenic Trioxide inhibits the reaction [4-aminophenylarsenoxide binds to IGKC protein] (PMID 26598702)
- Arsenic Trioxide inhibits the reaction [4-aminophenylarsenoxide binds to IGKV1-5 protein] (PMID 26598702)
- Arsenic Trioxide inhibits the reaction [4-aminophenylarsenoxide binds to IGL protein] (PMID 26598702)
- Arsenic Trioxide inhibits the reaction [4-aminophenylarsenoxide binds to IGLV3-21 protein] (PMID 26598702)
- Arsenic Trioxide inhibits the reaction [4-aminophenylarsenoxide binds to IGLV3-25 protein] (PMID 26598702)
- Arsenic Trioxide results in increased phosphorylation of and results in increased activity of IKBKB protein (PMID 23949314)
- TNF protein inhibits the reaction [Arsenic Trioxide results in decreased expression of IKBKB mRNA] (PMID 22988968)
- TNF protein inhibits the reaction [Arsenic Trioxide results in decreased expression of IKBKB protein] (PMID 22988968)
- METTL14 protein promotes the reaction [Arsenic Trioxide results in increased secretion of IL18 protein] (PMID 35226250)
- 3-methyladenine inhibits the reaction [[Arsenic Trioxide co-treated with lipopolysaccharide, Escherichia coli O111 B4] results in increased expression of IL1B protein] (PMID 30237538)
- [acetyl-11-ketoboswellic acid co-treated with Arsenic Trioxide] results in decreased secretion of IL1B protein (PMID 21078271)
- [Arsenic Trioxide co-treated with lipopolysaccharide, Escherichia coli O111 B4] results in increased expression of IL1B protein (PMID 30237538)
- Arsenic Trioxide inhibits the reaction [Tetradecanoylphorbol Acetate results in increased secretion of IL1B protein] (PMID 23253724)
- Arsenic Trioxide promotes the reaction [Tretinoin results in increased expression of IL1B mRNA] (PMID 26892147)
- Arsenic Trioxide promotes the reaction [Tretinoin results in increased secretion of IL1B protein] (PMID 26892147)
- CA 074 methyl ester inhibits the reaction [[Arsenic Trioxide co-treated with lipopolysaccharide, Escherichia coli O111 B4] results in increased expression of IL1B protein] (PMID 30237538)
- METTL14 protein promotes the reaction [Arsenic Trioxide results in increased secretion of IL1B protein] (PMID 35226250)
- N-(1,2,3,5,6,7-hexahydro-S-indacen-4-ylcarbamoyl)-4-(2-hydroxy-2-propanyl)-2-furansulfonamide inhibits the reaction [[Arsenic Trioxide co-treated with lipopolysaccharide, Escherichia coli O111 B4] results in increased expression of IL1B protein] (PMID 30237538)
- Taurine inhibits the reaction [[Arsenic Trioxide co-treated with lipopolysaccharide, Escherichia coli O111 B4] results in increased expression of IL1B protein] (PMID 30237538)
- Arsenic Trioxide inhibits the reaction [4-aminophenylarsenoxide binds to IL1F10 protein] (PMID 26598702)
- Arsenic Trioxide inhibits the reaction [4-aminophenylarsenoxide binds to IL1RN protein] (PMID 26598702)
- IL1RN protein results in decreased susceptibility to Arsenic Trioxide (PMID 27174766)
- [Arsenic Trioxide co-treated with IL24 protein] results in decreased expression of PARP1 (PMID 12883035)
- [IL24 protein co-treated with Arsenic Trioxide] results in increased phosphorylation of MAPK1 protein (PMID 15580305)
- [IL24 protein co-treated with Arsenic Trioxide] results in increased phosphorylation of MAPK3 protein (PMID 15580305)
- [IL24 protein co-treated with Arsenic Trioxide] results in increased phosphorylation of MAPK7 protein (PMID 15580305)
- [IL24 protein co-treated with Arsenic Trioxide] results in increased phosphorylation of MAPK8 protein (PMID 15580305)
- [IL24 protein co-treated with Arsenic Trioxide] results in increased phosphorylation of MAPK9 protein (PMID 15580305)
- Arsenic Trioxide inhibits the reaction [4-aminophenylarsenoxide binds to IL36A protein] (PMID 26598702)
- Arsenic Trioxide inhibits the reaction [4-aminophenylarsenoxide binds to IL3RA protein] (PMID 26598702)
- Arsenic Trioxide inhibits the reaction [IL6 protein results in increased phosphorylation of and results in increased activity of STAT3 protein] (PMID 12492118)
- Arsenic Trioxide inhibits the reaction [IL6 protein results in increased phosphorylation of JAK1 protein] (PMID 12492118)
- Arsenic Trioxide inhibits the reaction [IL6 protein results in increased phosphorylation of JAK2 protein] (PMID 12492118)
- Arsenic Trioxide results in decreased susceptibility to and results in decreased expression of IL6 protein (PMID 12492118)
- MIR491 mRNA promotes the reaction [Arsenic Trioxide results in decreased expression of IL6 mRNA] (PMID 25196641)
- Arsenic Trioxide inhibits the reaction [4-aminophenylarsenoxide binds to ILKAP protein] (PMID 26598702)
- [Arsenic Trioxide co-treated with Tretinoin] results in decreased expression of INHBA mRNA (PMID 38179723)
- [Arsenic Trioxide co-treated with apatinib] results in increased expression of INHBC mRNA (PMID 39223679)
- INPP1 protein results in decreased susceptibility to Arsenic Trioxide (PMID 20707922)
- [Tretinoin co-treated with Arsenic Trioxide] results in decreased expression of INSIG1 mRNA (PMID 15894607)
- IRF6 protein results in decreased susceptibility to Arsenic Trioxide (PMID 20707922)
- 3-methyladenine inhibits the reaction [Arsenic Trioxide results in increased phosphorylation of IRS1 protein] (PMID 30362509)
- IRS1 mRNA affects the susceptibility to Arsenic Trioxide (PMID 23911876)
- Palmitic Acid inhibits the reaction [Arsenic Trioxide results in increased phosphorylation of IRS1 protein] (PMID 30362509)
- Rosiglitazone inhibits the reaction [Arsenic Trioxide results in increased phosphorylation of IRS1 protein] (PMID 30362509)
- Taurine inhibits the reaction [Arsenic Trioxide results in increased phosphorylation of IRS1 protein] (PMID 30362509)
- ITGA2 protein results in decreased susceptibility to Arsenic Trioxide (PMID 20707922)
- [Tretinoin co-treated with Arsenic Trioxide] results in decreased expression of ITGA6 mRNA (PMID 15894607)
- 2-(2-amino-3-methoxyphenyl)-4H-1-benzopyran-4-one inhibits the reaction [Arsenic Trioxide results in increased expression of ITGAM protein] (PMID 25758096)
- 2-(2-amino-3-methoxyphenyl)-4H-1-benzopyran-4-one inhibits the reaction [Gefitinib promotes the reaction [Arsenic Trioxide results in increased expression of ITGAM protein]] (PMID 20226526)
- 2-(2-amino-3-methoxyphenyl)-4H-1-benzopyran-4-one inhibits the reaction [[Sirolimus co-treated with Arsenic Trioxide] results in increased expression of ITGAM protein] (PMID 25758096)
- AG 1879 promotes the reaction [[Arsenic Trioxide co-treated with Tretinoin] results in increased expression of ITGAM protein] (PMID 24953245)
- [Arsenic Trioxide co-treated with Tretinoin] results in increased expression of ITGAM protein (PMID 24953245)
- Arsenic Trioxide promotes the reaction [Tretinoin results in increased expression of ITGAM protein] (PMID 20615082)
- Gefitinib promotes the reaction [Arsenic Trioxide results in increased expression of ITGAM mRNA] (PMID 20226526)
- Gefitinib promotes the reaction [Arsenic Trioxide results in increased expression of ITGAM protein] (PMID 20226526)
- [Sirolimus co-treated with Arsenic Trioxide] results in increased expression of ITGAM protein (PMID 25758096)
- [Tretinoin co-treated with Arsenic Trioxide] results in increased expression of ITGAM mRNA (PMID 16468075)
- [Arsenic Trioxide co-treated with Bortezomib] results in decreased expression of ITGAV mRNA (PMID 25913414)
- RELA protein inhibits the reaction [Arsenic Trioxide results in decreased expression of ITGAX protein] (PMID 16174796)
- ITGB4 protein results in decreased susceptibility to Arsenic Trioxide (PMID 20707922)
- [Tretinoin co-treated with Arsenic Trioxide] results in decreased expression of ITM2A mRNA (PMID 15894607)
- Arsenic Trioxide results in decreased expression of and results in decreased phosphorylation of JAK1 protein (PMID 33634982)
- JAK1 protein inhibits the reaction [Arsenic Trioxide results in decreased expression of NFKB1 protein] (PMID 33634982)
- JAK1 protein inhibits the reaction [Arsenic Trioxide results in decreased expression of RELA protein] (PMID 33634982)
- Arsenic Trioxide promotes the reaction [Curcumin results in decreased expression of JAK2 protein] (PMID 36352148)
- pervanadate inhibits the reaction [Arsenic Trioxide results in decreased phosphorylation of JAK2 protein] (PMID 29409467)
- PTPN6 protein affects the reaction [Arsenic Trioxide results in decreased phosphorylation of JAK2 protein] (PMID 29409467)
- [ruxolitinib co-treated with Arsenic Trioxide] results in decreased phosphorylation of JAK2 protein (PMID 30012499)
- [Arsenic Trioxide co-treated with Decitabine] results in decreased expression of JAK3 mRNA (PMID 24762999)
- JARID2 protein results in increased susceptibility to Arsenic Trioxide (PMID 20707922)
- Arsenic Trioxide inhibits the reaction [4-aminophenylarsenoxide binds to JOSD2 protein] (PMID 26598702)
- 2-(2-amino-3-methoxyphenyl)-4H-1-benzopyran-4-one inhibits the reaction [Arsenic Trioxide results in increased phosphorylation of JUN protein] (PMID 24934751)
- Acetylcysteine inhibits the reaction [Arsenic Trioxide results in increased phosphorylation of JUN protein] (PMID 18633430)
- [Arsenic Trioxide co-treated with Bortezomib] results in decreased expression of JUN mRNA (PMID 25913414)
- [Arsenic Trioxide co-treated with Bortezomib] results in increased activity of JUN protein modified form (PMID 17495969)
- Arsenic Trioxide promotes the reaction [JUN protein binds to TGIF1 protein] (PMID 20074581)
- Arsenic Trioxide promotes the reaction [nilotinib results in increased expression of JUN mRNA] (PMID 23883479)
- Arsenic Trioxide promotes the reaction [nilotinib results in increased expression of JUN protein] (PMID 23883479)
- Arsenic Trioxide promotes the reaction [Tretinoin results in decreased expression of JUN protein] (PMID 30093655)
- Arsenic Trioxide results in increased expression of and results in increased phosphorylation of JUN protein (PMID 24934751)
- Arsenic Trioxide results in increased phosphorylation of and results in increased activity of JUN protein (PMID 18822310)
- benzoylcarbonyl-aspartyl-glutamyl-valyl-aspartyl-fluoromethyl ketone inhibits the reaction [PRAM1 protein promotes the reaction [Arsenic Trioxide results in increased phosphorylation of JUN protein]] (PMID 15637062)
- Dasatinib promotes the reaction [Arsenic Trioxide results in increased phosphorylation of JUN protein] (PMID 29266867)
- [Ethacrynic Acid co-treated with Arsenic Trioxide] results in increased phosphorylation of JUN protein (PMID 23082001)
- JUN mRNA affects the susceptibility to Arsenic Trioxide (PMID 23911876)
- JUN protein promotes the reaction [Arsenic Trioxide results in increased expression of MMP9 mRNA] (PMID 27829220)
- JUN protein promotes the reaction [Arsenic Trioxide results in increased expression of MMP9 protein] (PMID 27829220)
- PRAM1 protein promotes the reaction [Arsenic Trioxide results in increased phosphorylation of JUN protein] (PMID 15637062)
- pyrazolanthrone inhibits the reaction [Arsenic Trioxide results in increased expression of JUN protein] (PMID 18633430)
- pyrazolanthrone inhibits the reaction [[Ethacrynic Acid co-treated with Arsenic Trioxide] results in increased phosphorylation of JUN protein] (PMID 23082001)
- Tretinoin promotes the reaction [Arsenic Trioxide results in decreased expression of JUN protein] (PMID 30093655)
- zinc protoporphyrin promotes the reaction [Arsenic Trioxide results in increased expression of JUN protein] (PMID 27829220)
- Arsenic Trioxide promotes the reaction [nilotinib results in increased expression of JUNB mRNA] (PMID 23883479)
- Arsenic Trioxide promotes the reaction [nilotinib results in increased expression of JUNB protein] (PMID 23883479)
- [Tretinoin co-treated with Arsenic Trioxide] results in decreased expression of KBTBD11 mRNA (PMID 15894607)
- Arsenic Trioxide affects the expression of and results in increased activity of KCNH2 protein (PMID 30127993)
- Arsenic Trioxide results in decreased expression of and affects the localization of and results in decreased activity of KCNH2 protein (PMID 25395240)
- Astemizole inhibits the reaction [Arsenic Trioxide results in increased degradation of KCNH2 protein] (PMID 28521025)
- benzyloxycarbonylleucyl-leucyl-leucine aldehyde inhibits the reaction [Arsenic Trioxide results in increased degradation of KCNH2 protein] (PMID 28521025)
- fexofenadine inhibits the reaction [Arsenic Trioxide results in decreased expression of KCNH2 protein] (PMID 40041754)
- fexofenadine inhibits the reaction [Arsenic Trioxide results in increased degradation of KCNH2 protein] (PMID 28521025)
- MALAT1 protein affects the reaction [Arsenic Trioxide results in decreased activity of KCNH2 protein] (PMID 40041754)
- Matrines inhibits the reaction [Arsenic Trioxide results in decreased localization of KCNH2 protein] (PMID 23103450)
- MIR21 mRNA promotes the reaction [Arsenic Trioxide results in decreased expression of KCNH2 protein] (PMID 25395240)
- MIR23A mRNA promotes the reaction [Arsenic Trioxide results in decreased expression of and affects the localization of and results in decreased activity of KCNH2 protein] (PMID 25395240)
- oxymatrine inhibits the reaction [Arsenic Trioxide results in decreased localization of KCNH2 protein] (PMID 23103450)
- Ranolazine inhibits the reaction [Arsenic Trioxide results in increased degradation of KCNH2 protein] (PMID 28521025)
- Resveratrol inhibits the reaction [Arsenic Trioxide results in decreased activity of KCNH2 protein] (PMID 25107562)
- Arsenic Trioxide inhibits the reaction [4-aminophenylarsenoxide binds to KCTD5 protein] (PMID 26598702)
- Arsenic Trioxide inhibits the reaction [4-aminophenylarsenoxide binds to KCTD9 protein] (PMID 26598702)
- [Valproic Acid co-treated with Arsenic Trioxide] results in increased expression of KDM1A mRNA (PMID 25815518)
- [Valproic Acid co-treated with Arsenic Trioxide] results in increased expression of KDM1A protein (PMID 25815518)
- [Arsenic Trioxide co-treated with apatinib] results in decreased expression of KDR mRNA (PMID 39223679)
